# CDK1

Organism: Xenopus laevis OX=8355
Source: iPTMnet
Note: the organism is that of the substrates

Substrates (phosphorylation sites) (1):
- Q92021: T103 (UniProt); PMID 1936552
